GMP biosynthesis in Bradyrhizobium diazoefficiens (strain JCM 10833 / BCRC 13528 / IAM 13628 / NBRC 14792 / USDA 110)

Class: Purine metabolism

Sub-pathway: GMP from XMP (L-Gln route)
Step 1 of 1: GMP synthase [glutamine-hydrolyzing], gene guaA (blr3989), UniProt Q89N53, EC 6.3.5.2
  XMP + L-glutamine + ATP + H2O = GMP + L-glutamate + AMP + diphosphate + 2 H(+) [RHEA:11680]
  Evidence for the pathway: by sequence model
